Biotin biosynthesis in Brucella abortus (strain 2308)

Class: Cofactor biosynthesis

Member: 3-oxopimeloyl-[acyl-carrier-protein] synthase, gene bioZ (BAB2_0748), UniProt Q2YKB4, EC 2.3.1.-
  malonyl-[ACP] + an acyl-CoA + H(+) = a 3-oxoacyl-[ACP] + CO2 + CoA [RHEA:44448] PMID:33154364
  glutaryl-CoA + malonyl-[ACP] + H(+) = 3-oxo-6-carboxyhexanoyl-[ACP] + CO2 + CoA [RHEA:67904] PMID:33154364
  Evidence for the pathway: experimental (PMID:33154364)

Sub-pathway: biotin from 7,8-diaminononanoate
Step 1 of 2: ATP-dependent dethiobiotin synthetase BioD, gene bioD (BAB2_0746), UniProt Q2YKB6, EC 6.3.3.3
  (7R,8S)-7,8-diammoniononanoate + CO2 + ATP = (4R,5S)-dethiobiotin + ADP + phosphate + 3 H(+) [RHEA:15805]
  Cofactors: Mg(2+)
  Location: Cytoplasm
  Function: Catalyzes a mechanistically unusual reaction, the ATP-dependent insertion of CO2 between the N7 and N8 nitrogen atoms of 7,8-diaminopelargonic acid (DAPA, also called 7,8-diammoniononanoate) to form a ureido ring.
  Evidence for the pathway: by sequence model
Step 2 of 2: Biotin synthase, gene bioB (BAB2_0744), UniProt Q2YKB8, EC 2.8.1.6
  (4R,5S)-dethiobiotin + (sulfur carrier)-SH + 2 reduced [2Fe-2S]-[ferredoxin] + 2 S-adenosyl-L-methionine = (sulfur carrier)-H + biotin + 2 5'-deoxyadenosine + 2 L-methionine + 2 oxidized [2Fe-2S]-[ferredoxin] [RHEA:22060]
  Cofactors: [4Fe-4S] cluster, [2Fe-2S] cluster
  Function: Catalyzes the conversion of dethiobiotin (DTB) to biotin by the insertion of a sulfur atom into dethiobiotin via a radical-based mechanism.
  Evidence for the pathway: by sequence model
